A human signalling or metabolic network element (an asterisk marks a variant)

## Definition
BHRF1 -> BCL2

## Steps
Step 1: BHRF1 activates BCL2.

## Perturbants
K19463 (BHRF1)  BHRF1; EBV apoptosis regulator BHRF1

## Genes
BCL2; BCL2, apoptosis regulator (GeneID 596)

This network is EBV BHRF1 to intrinsic apoptotic pathway.
KEGG network element N00475, Homo sapiens
Type: Pathogen

## Network maps
Apoptosis (nt06524)
Epstein-Barr virus (EBV) (nt06165)

## Pathways
Epstein-Barr virus infection (hsa05169)

## Diseases
Burkitt lymphoma (H00008)
Hodgkin lymphoma (H00007)
Nasopharyngeal cancer (H00054)

## References
Fu Q et al. Epstein-Barr virus interactions with the Bcl-2 protein family and apoptosis in human tumor cells. J Zhejiang Univ Sci B 14:8-24 (2013) doi:10.1631/jzus.B1200189
